Candidate Homo sapiens genes, from OCR of the figure and alias matching: PDK1, MTOR, TF

Caption: Epithelial cell recognition and discrimination of Candida albicans yeast and hyphae. Infection of Oral epithelial cells by C. albicans results in the triggering of 3 dominant pathways, each with distinct functions. There are 2 phases of signal pathway activation by C. albicans. In phase 1, C. albicans cells are recognized in a morphologically independent fashion, leading to activation of NF-κB, and mTOR via the PI3K/Akt pathway, involving activation of PDK1 and Akt. Activation of PI3K/Akt/mTor signaling leads to initiation of the cellular damage protection responses, as well as activation of an unknown transcription factor involved in growth factor transcription. There is also a low level triggering of all 3 MAPK pathways (p38, JNK and ERK1/2) leading to activation of the c-Jun transcription factor. Both JNK and ERK1/2 but not p38 play a role in this process. The role that p38 plays in this early phase is not yet known. While NF-κB and PI3K/Akt/mTOR pathways showed sustained activation, triggering of MAPK signaling in this phase is transient, and returns to resting levels after 1 hour if no further signal is received. When a burden threshold of C. albicans hyphal cells is reached, a second phase is triggered. Through an as yet unidentified receptor-ligand interaction, epithelial cells show further, stronger triggering of all 3 MAPK pathways, leading to induction of c-Fos expression and DNA binding through the p38 pathway and stabilization of the MAPK phosphatase, MKP1 via ERK1/2-mediated phosphorylation. In conjunction with NF-κB and an mTOR induced transcription factor, c-Fos then up-regulates the production of cytokines, chemokines and other inflammatory mediators. In parallel, MKP1 acts in a negative feedback loop to limit the activity of MAPK signaling by deactivating p38 and JNK.
Paper: Candida albicans-epithelial interactions and pathogenicity mechanisms: scratching the surface. David L Moyes, et al. Virulence. 2015 May-Jun;6(4):338-346. PMC4601190, F2
Pathway figure: Epithelial cell recognition and discrimination of Candida albicans yeast and hyphae
